Organism: Pseudomonas aeruginosa PAO1
Location: Cytoplasmic
General function: regulation of transcription, DNA-templated
Specific function: DNA binding, sequence-specific DNA binding transcription factor activity, sequence-specific DNA binding

Protein: probable transcriptional regulator (PA1380)